Protein FimH (fimH, b4320, UniProt P08191)

Organism: Escherichia coli K-12 MG1655
General function: cell adhesion
Specific function: Involved in regulation of length and mediation of adhesion of type 1 fimbriae (but not necessary for the production of fimbriae). Adhesin responsible for the binding to D-mannose. It is laterally positioned at intervals in the structure of the type 1 fimbriae. In order to integrate FimH in the fimbriae FimF and FimG are needed.

Gene Ontology:
Function: cell adhesion; mannose binding; pilus